Sensing and regulation of intracellular L-Phe levels through the target of rapamycin (TOR) pathway
Sensing, Uptake and Catabolism of L-Phenylalanine During 2-Phenylethanol Biosynthesis via the Ehrlich Pathway in Saccharomyces cerevisiae. Jun Dai, et al. Front Microbiol. 2021;12:601963. PMC7947893, F2

Sensing and regulation of intracellular L-Phe levels through the target of rapamycin (TOR) pathway. The TOR signalling cascade includes the EGOC complex, TOR complex 1 (TORC1), and downstream effectors (Tap42-PPase and Sch9). Intracellular L-Phe is sensed by the EGOC complex, and TORC1 can be inhibited. However, upon rapamycin treatment or in the presence of a poor nitrogen source, the activity of TORC1 can be restrained, which results in the dephosphorylation of Tap42, freeing it from the vacuole membrane. Gln3 is dephosphorylated by freed Tap42 and is freed from Ure2; then, it targets the nucleus and binds to the GATAA/G motif of nitrogen catabolite repression (NCR)-sensitive genes, activating the transcription of NCR-sensitive genes. In the presence of glutamate, TORC1 is activated and Gln3 cannot be dephosphorylated and resides in the cytoplasm, which represses the expression of NCR-sensitive genes.

Candidate Homo sapiens genes, from OCR of the figure and alias matching: RRAGC, ADH1C, ADH6, ADH1A, ADH1B, ADH4, ADH5, ADH7, ADHFE1, LRPAP1
